MNXR181043: alcohol dehydrogenase [NAD(P)+]

Reaction: (-)-menthol + NADP(+) = decanal + NADPH
Not balanced or not checked.
Compounds:
- (-)-menthol (MNXM1346; chebi:15409), C10H20O, charge 0, SMILES CC(C)[C@@H]1CC[C@@H](C)C[C@H]1O
- NADP(+) (MNXM5; chebi:58349), C21H25N7O17P3, charge -3, SMILES NC(=O)C1=CC=C[N+]([C@@H]2O[C@H](COP(=O)([O-])OP(=O)([O-])OC[C@H]3O[C@@H](N4C=NC5=C4N=CN=C5N)[C@H](OP(=O)([O-])[O-])[C@@H]3O)[C@@H](O)[C@H]2O)=C1
- decanal (MNXM7260; chebi:31457), C10H20O, charge 0, SMILES CCCCCCCCCC=O
- NADPH (MNXM738702; chebi:57783), C21H26N7O17P3, charge -4, SMILES NC(=O)C1=CN([C@@H]2O[C@H](COP(=O)([O-])OP(=O)([O-])OC[C@H]3O[C@@H](N4C=NC5=C4N=CN=C5N)[C@H](OP(=O)([O-])[O-])[C@@H]3O)[C@@H](O)[C@H]2O)C=CC1
EC numbers: 1.1.1.71 (alcohol dehydrogenase [NAD(P)(+)])

The same reaction in each source database:
- ModelSEED rxn35705 (alcohol dehydrogenase [NAD(P)+]; ALCOHOL-DEHYDROGENASE-NADP+-RXN.c.metaexp.--MENTHOL_CPD-8490_NADP_NADPH; alcohol dehydrogenase [NAD(P)]; alcohol:NAD(P)+ oxidoreductase; aldehyde reductase (NADPH/NADH); retinal reductase): NADP + H+ + L-Menthol = NADPH + Decanal
